Biotransformation rule bt0003: Aldehyde -> Carboxylate (EAWAG-BBD)

Aerobic Likelihood: Likely
EAWAG-BBD Reaction(s):
- N,N-diethyl-3-formylbenzamide (CCN(CC)C(=O)c1cccc(C=O)c1) + H2O => 3-(diethylcarbamoyl)benzoate (CCN(CC)C(=O)c1cccc(c1)C([O-])=O) + 3H++2e-; catalysed by N,N-diethyl-3-formylbenzamide dehydrogenase (EC 1.2.-.-); reference: Helbling DE, Hollender J, Kohler HP, Singer H, Fenner K. Environ Sci Technol (2010) 44(17): 6621-7.
- 2-(2-Aminoethoxy)acetaldehyde (NCCOCC=O) + H2O => 2-(2-Aminoethoxy)acetate (NCCOCC([O-])=O) + 3H+ + 2e-; catalysed by 2-(2-aminoethoxy)acetaldehyde dehydrogenase (EC 1.2.-.-); reference: Combourieu B, Poupin P, Besse P, Sancelme M, Veschambre H, Truffaut N, Delort AM. Biodegradation (1998) 9(6): 433-42.
- 2-(2-Aminoethoxy)acetate (NCCOCC([O-])=O) + 2OH- => Diglycolate ([O-]C(=O)COCC([O-])=O) + NH4+ + 2H+ + 2e-; catalysed by no enzyme named; rule bt0063: primary Amine to Aldehyde or Ketone; reference: Combourieu B, Poupin P, Besse P, Sancelme M, Veschambre H, Truffaut N, Delort AM. Biodegradation (1998) 9(6): 433-42.
- 5-Aminosalicylaldehyde (Nc1ccc(O)c(C=O)c1) + OH- + NAD+ => 5-Aminosalicylate (Nc1ccc(O)c(c1)C([O-])=O) + NADH + H+; catalysed by salicylaldehyde dehydrogenase (EC 1.2.1.65); reference: Haug W, Schmidt A, Nortemann B, Hempel DC, Stolz A, Knackmuss HJ. Appl Environ Microbiol (1991) 57(11): 3144-9.
- Benzaldehyde (O=Cc1ccccc1) + NAD+ + OH- => Benzoate ([O-]C(=O)c1ccccc1) + NADH + H+; catalysed by benzaldehyde dehydrogenase (NAD+) (EC 1.2.1.28); reference: Inoue J, Shaw JP, Rekik M, Harayama S. J Bacteriol (1995) 177(5): 1196-201.
- 2-Carboxybenzaldehyde ([O-]C(=O)c1ccccc1C=O) + NAD+ + H2O => Phthalate ([O-]C(=O)c1ccccc1C([O-])=O) + NADH + 2H+; catalysed by 2-carboxybenzaldehyde dehydrogenase (EC 1.2.1.-); reference: Kiyohara H, Torigoe S, Kaida N, Asaki T, Iida T, Hayashi H, Takizawa N. J Bacteriol (1994) 176(8): 2439-43.
- trans,cis-5-Carboxymethyl-2-hydroxymuconate semialdehyde (O\C(=C\C=C(\CC([O-])=O)C=O)C([O-])=O) + H2O + NAD+ => trans,cis-5-Carboxymethyl-2-hydroxymuconate (O\C(=C\C=C(\CC([O-])=O)C([O-])=O)C([O-])=O) + NADH + 2H+; catalysed by 5-carboxymethyl-2-hydroxymuconate semialdehyde dehydrogenase (EC 1.2.1.60); reference: Blakley ER. Can J Microbiol (1977) 23(9): 1128-39.
- 5-Chloro-2-hydroxymuconic semialdehyde (O\C(=C\C=C(\Cl)C=O)C([O-])=O) + NAD+ + OH- => 5-Chloro-2-hydroxymuconate (O\C(=C\C=C(\Cl)C([O-])=O)C([O-])=O) + NADH + H+; catalysed by 2-hydroxymuconic semialdehyde dehydrogenase (EC 1.2.1.32); reference: Hollender J, Hopp J, Dott W. Appl Environ Microbiol (1997) 63(11): 4567-4572.
- Chloroacetaldehyde + NAD+ + OH- => Chloroacetate ([O-]C(=O)CCl) + NADH; catalysed by aldehyde dehydrogenase (NAD+) (EC 1.2.1.3); reference: Liu ZJ, Sun YJ, Rose J, Chung YJ, Hsiao CD, Chang WR, Kuo I, Perozich J, Lindahl R, Hempel J, Wang BC. Nat Struct Biol (1997) 4(4): 317-26.
- cis-3-Chloroallyl aldehyde (Cl\C=C/C=O) + H2O => cis-3-Chloroacrylic acid ([O-]C(=O)\C=C/Cl) + 2e- + 2H+; catalysed by aldehyde dehydrogenase (NAD+) (EC 1.2.1.3); reference: Poelarends GJ, Wilkens M, Larkin MJ, van Elsas JD, Janssen DB. Appl Environ Microbiol (1998) 64(8): 2931-6.
- trans-3-Chloroallyl aldehyde (Cl\C=C\C=O) + H2O => trans-3-Chloroacrylic acid ([O-]C(=O)\C=C\Cl) + 2e- + 2H+; catalysed by aldehyde dehydrogenase (NAD+) (EC 1.2.1.3); reference: Poelarends GJ, Wilkens M, Larkin MJ, van Elsas JD, Janssen DB. Appl Environ Microbiol (1998) 64(8): 2931-6.
- 4-Chlorobenzaldehyde (Clc1ccc(C=O)cc1) + H2O => 4-Chlorobenzoate ([O-]C(=O)c1ccc(Cl)cc1) + 2H+ + 2e-; catalysed by 4-chlorobenzaldehyde oxidase (EC 1.2.-.-); reference: Hay AG, Focht DD. Appl Environ Microbiol (1998) 64(6): 2141-6.
- 2,2-bis(4'-Chlorophenyl)ethanol (DDOH) (OCC(c1ccc(Cl)cc1)c1ccc(Cl)cc1) + H2O => bis(4'-Chlorophenyl)acetate (DDA) ([O-]C(=O)C(c1ccc(Cl)cc1)c1ccc(Cl)cc1) + 2H+ + 2e- + 3H+ + 2e-; catalysed by no enzyme named; via [bis(4'-Chlorophenyl)ethanal]; rule bt0001: primary Alcohol to Aldehyde; reference: Matsumura, F., & Benezet, H. (1978). Microbial Degradation of Insecticides. In Ttill, I. R., & Wright, S. R. L., Pesticide Microbiology (p. 640). New York: Academic Press.
- Citronellal (CC(CCC=C(C)C)CC=O) + NAD+ + OH- => Citronellate (CC(CCC=C(C)C)CC([O-])=O) + NADH + H+; catalysed by citronellal dehydrogenase (EC 1.2.1.-); reference: Hoschle B, Jendrossek D. Microbiology (2005) 151(Pt 7): 2277-83.
- p-Cumic aldehyde (CC(C)c1ccc(C=O)cc1) + NAD+ + OH- => p-Cumate (CC(C)c1ccc(cc1)C([O-])=O) + NADH + H+; catalysed by aryl-aldehyde dehydrogenase (EC 1.2.1.29); reference: Eaton RW. J Bacteriol (1997) 179(10): 3171-80.
- 3,4-Dehydroadipyl-CoA semialdehyde (CC(C)(COP([O-])(=O)OP([O-])(=O)OCC1OC(C(O)C1OP([O-])([O-])=O)n1cnc2c(N)ncnc12)C(O)C(=O)NCCC(=O)NCCSC(=O)C\C=C/CC=O) + NADP+ + H2O => 3,4-Dehydroadipyl-CoA (CC(C)(COP([O-])(=O)OP([O-])(=O)OCC1OC(C(O)C1OP([O-])([O-])=O)n1cnc2c(N)ncnc12)C(O)C(=O)NCCC(=O)NCCSC(=O)C\C=C/CC([O-])=O) + NADPH + 2H+; catalysed by 3,4-dehydroadipyl-CoA semialdehyde dehydrogenase (EC 1.2.1.77); reference: Rather LJ, Knapp B, Haehnel W, Fuchs G. J Biol Chem (2010) 285(27): 20615-24.
- 2,3-Dihydroxy-2-methyl propionate (CC(O)(CO)C([O-])=O) + H2O => 2-Hydroxy-2-methyl-1,3-dicarbonate (CC(O)(C([O-])=O)C([O-])=O) + 2H+ + 2e- + 3H+ + 2e-; catalysed by no enzyme named; via [2-Formyl-2-hydroxypropionate]; rule bt0001: primary Alcohol to Aldehyde; reference: Steffan RJ, McClay K, Vainberg S, Condee CW, Zhang D. Appl Environ Microbiol (1997) 63(11): 4216-22.
- 4,4-Dimethyl-3-oxopentanal (CC(C)(C)C(=O)CC=O) + H2O => 4,4-Dimethyl-3-oxopentanoate (CC(C)(C)C(=O)CC([O-])=O) + 3H+ + 2e-; catalysed by 4,4-dimethyl-3-oxopentanal dehydrogenase (EC 1.2.-.-); reference: Solano-Serena F, Marchal R, Heiss S, Vandecasteele JP. J Appl Microbiol (2004) 97(3): 629-39.
- Dodecanal (CCCCCCCCCCCC=O) + NAD+ + H2O => Lauric acid (CCCCCCCCCCCC([O-])=O) + NADH + 2H+; catalysed by aldehyde dehydrogenase (NAD+) (EC 1.2.1.3); reference: Kok M, Oldenhuis R, van der Linden MP, Meulenberg CH, Kingma J, Witholt B. J Biol Chem (1989) 264(10): 5442-51.
- Formaldehyde (C=O) + NAD+ + H2O => Formate ([O-]C=O) + NADH + 2H+; catalysed by glutathione-independent formaldehyde dehydrogenase (EC 1.2.1.46); reference: van Ophem PW, Van Beeumen J, Duine JA. Eur J Biochem (1992) 206(2): 511-8.
- 2-Formyl-1-indanone (O=CC1Cc2ccccc2C1=O) + H2O => 1-Indanone (O=C1CCc2ccccc12) + 2H+ + 2e- + CO2; catalysed by no enzyme named; rule bt0051: 2- or 3- substituted Carboxylate to RH + CO2; reference: Casellas M, Grifoll M, Bayona JM, Solanas AM. Appl Environ Microbiol (1997) 63(3): 819-26.
- 5-Formyl-2-hydroxy-7-methyl-octa-2,4-dienoate (CC(C)C\C(C=O)=C/C=C(\O)C([O-])=O) + H2O => 2-Hydroxy-5-isobutylhexa-2,4-dienoate (CC(C)C\C(=C/C=C(\O)C([O-])=O)C([O-])=O) + 3H+ + 2e-; catalysed by 5-Formyl-2-hydroxy-7-methyl-octa-2,4-dienoate dehydrogenase (EC 1.2.1.-); reference: Kagle J, Porter AW, Murdoch RW, Rivera-Cancel G, Hay AG. Adv Appl Microbiol (2009) 67: 65-108.
- 1-Formyl-2-indanone (O=CC1C(=O)Cc2ccccc12) + H2O => 2-Indanone (O=C1Cc2ccccc2C1) + 2H+ + 2e- + CO2; catalysed by no enzyme named; rule bt0051: 2- or 3- substituted Carboxylate to RH + CO2; reference: Casellas M, Grifoll M, Bayona JM, Solanas AM. Appl Environ Microbiol (1997) 63(3): 819-26.
- 3-Formylsalicylic acid (Oc1c(C=O)cccc1C([O-])=O) + O2 + H2O => 2-Hydroxyisophthalic acid (Oc1c(cccc1C([O-])=O)C([O-])=O) + H2O2; catalysed by 3-formylsalicylate oxidase (EC 1.2.3.-); reference: Phale PS, Mahajan MC, Vaidyanathan CS. Arch Microbiol (1995) 163(1): 42-7.
- Furfural (O=Cc1ccco1) + H2O + O2 => 2-Furoate ([O-]C(=O)c1ccco1) + H2O2; catalysed by aldehyde oxidase (EC 1.2.3.1); reference: Koenig K, Andreesen JR. J Bacteriol (1990) 172(10): 5999-6009.
- Geranial (CC(C)=CCC\C(C)=C\C=O) + NAD+ + OH- => Geranylate (CC(C)=CCC\C(C)=C\C([O-])=O) + NADH + H+; catalysed by geranial dehydrogenase (EC 1.2.1.86); reference: Hoschle B, Jendrossek D. Microbiology (2005) 151(Pt 7): 2277-83.
- Hexadecanal (CCCCCCCCCCCCCCCC=O) + NAD+ + H2O => Hexadecanoate (CCCCCCCCCCCCCCCC([O-])=O) + NADH + H+; catalysed by long-chain-aldehyde dehydrogenase (EC 1.2.1.48); reference: van Ginkel CG, van Dijk JB, Kroon AG. Appl Environ Microbiol (1992) 58(9): 3083-7.
- Hexadecanal (CCCCCCCCCCCCCCCC=O) + CoA + NAD+ => Hexadecanoyl-CoA (CCCCCCCCCCCCCCCC(=O)SCCNC(=O)CCNC(=O)C(O)C(C)(C)COP(O)(=O)OP(O)(=O)OCC1OC(C(O)C1OP(O)(O)=O)n1cnc2c(N)ncnc12) + NADH + H+; catalysed by hexadecanal dehydrogenase (EC 1.2.1.42).
- 1-Hydroxy-2-naphthaldehyde (Oc1c(C=O)ccc2ccccc12) + NAD+ + H2O => 1-Hydroxy-2-naphthoate (Oc1c(ccc2ccccc12)C([O-])=O) + NADH + H+; catalysed by 1-hydroxy-2-naphthaldehyde dehydrogenase (EC 1.2.1.-); reference: Kiyohara H, Torigoe S, Kaida N, Asaki T, Iida T, Hayashi H, Takizawa N. J Bacteriol (1994) 176(8): 2439-43.
- 4-Hydroxy-3-nitrophenylacetaldehyde (Oc1ccc(CC=O)cc1[N+]([O-])=O) + NAD+ + H2O => 4-Hydroxy-3-nitrophenylacetate (Oc1ccc(CC([O-])=O)cc1[N+]([O-])=O) + NADH + 2H+; catalysed by aldehyde dehydrogenase (NAD+) (EC 1.2.1.3); reference: Rankin LD, Bodenmiller DM, Partridge JD, Nishino SF, Spain JC, Spiro S. J Bacteriol (2008) 190(18): 6170-7.
- 3-Hydroxybenzaldehyde (Oc1cccc(C=O)c1) + NADP+ + H2O => 3-Hydroxybenzoate (Oc1cccc(c1)C([O-])=O) + NADPH + 2H+; catalysed by benzaldehyde dehydrogenase (EC 1.2.1.7); reference: Keat MJ, Hooper DJ. Biochem Soc Trans (1975) 3(3): 385-6.
- 4-Hydroxybenzaldehyde (Oc1ccc(C=O)cc1) + NAD+ + OH- => 4-Hydroxybenzoate (Oc1ccc(cc1)C([O-])=O) + NADH + H+; catalysed by p-hydroxybenzaldehyde dehydrogenase (EC 1.2.1.64); reference: Bossert ID, Whited G, Gibson DT, Young LY. J Bacteriol (1989) 171(6): 2956-62.
- 4-Hydroxybutyraldehyde (OCCCC=O) + H2O => 4-Hydroxybutanoate (OCCCC([O-])=O) + 2H+ + 2e-; catalysed by 4-hydroxybutaraldehyde dehydrogenase (EC 1.2.-.-); reference: Bernhardt D, Diekmann H. Appl Microbiol Biotechnol (1991) 36(1): 120-3.
- 4-Hydroxymethylsalicylaldehyde (OCc1ccc(C=O)c(O)c1) + NAD+ + H2O => 4-Hydroxymethylsalicylate (OCc1ccc(C([O-])=O)c(O)c1) + NADH + 2H+; catalysed by 4-hydroxymethylsalicyaldehyde dehydrogenase (EC 1.2.1.-); reference: Mahajan MC, Phale PS, Vaidyanathan CS. Arch Microbiol (1994) 161(5): 425-33.
- cis,cis-4-Hydroxymuconic semialdehyde (O\C(\C=C/C([O-])=O)=C\C=O) + NAD+ + H2O => Maleylacetate ([O-]C(=O)CC(=O)\C=C/C([O-])=O) + NADH + H+; catalysed by 4-hydroxymuconic semialdehyde dehydrogenase (EC 1.2.1.61); reference: Spain JC, Gibson DT. Appl Environ Microbiol (1991) 57(3): 812-9.
- cis-4-(2-Hydroxynaph-3-yl)-2-oxobut-3-enoate (Oc1cc2ccccc2cc1\C=C/C(=O)C([O-])=O) + H2O + H2O => 3-Hydroxy-2-naphthoate (Oc1cc2ccccc2cc1C([O-])=O) + Pyruvate + 2H+ + 2e-; catalysed by cis-4-(2-hydroxynaph-3-yl)-2-oxobut-3-enoate hydratase-aldolase (EC 4.1.2.-); via [3-Hydroxy-2-napthaldehyde]; reference: EVANS WC, FERNLEY HN, GRIFFITHS E. Biochem J (1965) 95: 819-31.
- 2,2-bis(4-Hydroxyphenyl)-1-propanol (CC(CO)(c1ccc(O)cc1)c1ccc(O)cc1) + H2O => 2,2-bis(4-Hydroxyphenyl)-1-propanoate (CC(C([O-])=O)(c1ccc(O)cc1)c1ccc(O)cc1) + 2H+ + 2e- + 2H+ + 2e-; catalysed by no enzyme named; via [2,2-bis(4-Hydroxyphenyl)-1-propanal]; rule bt0001: primary Alcohol to Aldehyde; reference: Spivack J, Leib TK, Lobos JH. J Biol Chem (1994) 269(10): 7323-9.
- 6-Hydroxypseudooxynicotine (CNCCCC(=O)c1ccc(O)nc1) + H2O + OH- => 6-Hydroxy-3-succinoylpyridine (Oc1ccc(cn1)C(=O)CCC([O-])=O) + 2H+ + 2e- + NH2CH3 + 2e- + 2H+; catalysed by 6-hydroxypseudooxynicotine dehydrogenase (EC 1.5.-.-); via [6-hydroxy-4-oxo-4-(3-pyridinebutanal)]; rule bt0063: secondary Amine to Amine + Aldehyde or Ketone; reference: Gherna RL, Richardson SH, Rittenberg SC. J Biol Chem (1965) 240(9): 3669-74.
- 2-Methyl-2-hydroxypropanal (CC(C)(O)C=O) + NAD(P)+ + OH- => 2-Hydroxyisobutyrate (CC(C)(O)C([O-])=O) + NAD(P)H; catalysed by hydroxyisobutyraldehyde dehydrogenase (EC 1.2.1.-); reference: Lopes Ferreira N, Labbe D, Monot F, Fayolle-Guichard F, Greer CW. Microbiology (2006) 152(Pt 5): 1361-74.
- 2-Methyl-3-hydroxy-5-formylpyridine-4-carboxylate (Cc1ncc(C=O)c(C([O-])=O)c1O) + H+ + NADH + O2 => 3-Hydroxy-2-methylpyridine-4,5-dicarboxylate (Cc1ncc(C([O-])=O)c(C([O-])=O)c1O) + NAD+ + H2O; catalysed by 2-methyl-3-hydroxy-5-formylpyridine-4-carboxylate dehydrogenase (EC 1.2.1.-); reference: Nelson MJ, Snell EE. J Biol Chem (1986) 261(32): 15115-20.
- cis-2-Methyl-5-isopropylhexa-2,5-dienal (CC(C)C(=C)C\C=C(\C)C=O) + NAD+ + H2O => cis-2-Methyl-5-isopropylhexa-2,5-dienoic acid (CC(C)C(=C)C\C=C(\C)C([O-])=O) + NADH + H+; catalysed by cis-2-methyl-5-isopropylhexa-2,5-dienal dehydrogenase (EC 1.2.1.-); reference: Griffiths ET, Bociek SM, Harries PC, Jeffcoat R, Sissons DJ, Trudgill PW. J Bacteriol (1987) 169(11): 4972-9.
- trans-2-Methyl-5-isopropylhexa-2,5-dienal (CC(C)C(=C)C\C=C(/C)C=O) + NAD+ + H2O => trans-2-Methyl-5-isopropylhexa-2,5-dienoic acid (CC(C)C(=C)C\C=C(/C)C([O-])=O) + NADH + H+; catalysed by trans-2-methyl-5-isopropylhexa-2,5-dienal dehydrogenase (EC 1.2.1.-); reference: Griffiths ET, Bociek SM, Harries PC, Jeffcoat R, Sissons DJ, Trudgill PW. J Bacteriol (1987) 169(11): 4972-9.
- 2-Methylbenzaldehyde (Cc1ccccc1C=O) + NADP+ + H2O => o-Methylbenzoate (Cc1ccccc1C([O-])=O) + NADPH + 2H+; catalysed by benzaldehyde dehydrogenase (EC 1.2.1.7); reference: Jorgensen C, Nielsen B, Jensen BK, Mortensen E. Biodegradation (1995) 6(2): 141-6.
- 3-Methylbenzaldehyde (Cc1cccc(C=O)c1) + NADP+ + H2O => m-Methylbenzoate (Cc1cccc(c1)C([O-])=O) + NADPH + 2H+; catalysed by benzaldehyde dehydrogenase (EC 1.2.1.7); reference: Chalmers RM, Fewson CA. Biochem J (1989) 263(3): 913-9.
- 3-Methylsalicylaldehyde (Cc1cccc(C=O)c1O) + NAD+ => 3-Methylsalicylate (Cc1cccc(C([O-])=O)c1O) + NADH + H+; catalysed by 3-methylsalicylaldehyde dehydrogenase (EC 1.2.1.-); reference: Mahajan MC, Phale PS, Vaidyanathan CS. Arch Microbiol (1994) 161(5): 425-33.
- Myrtenal (CC1(C)C2CC1C(C=O)=CC2) + H2O => Myrtenate (CC1(C)C2CC1C(=CC2)C([O-])=O) + 2H+ + 2e-; catalysed by myrtenal dehydrogenase (EC 1.2.-.-); reference: Savithiry N, Gage D, Fu W, Oriel P. Biodegradation (1998) 9(5): 337-41.
- 1-Naphthaldehyde (O=Cc1cccc2ccccc12) + NAD+ + H2O => 1-Naphthoic acid ([O-]C(=O)c1cccc2ccccc12) + NADH + H+; catalysed by 1-naphthaldehyde dehydrogenase (EC 1.2.1.-); reference: Mahajan MC, Phale PS, Vaidyanathan CS. Arch Microbiol (1994) 161(5): 425-33.
- 2-Naphthaldehyde (O=Cc1ccc2ccccc2c1) + NAD+ + H2O => 2-Naphthoate ([O-]C(=O)c1ccc2ccccc2c1) + NADH + 2H+; catalysed by 2-naphthaldehyde dehydrogenase (EC 1.2.1.-); reference: Mahajan MC, Phale PS, Vaidyanathan CS. Arch Microbiol (1994) 161(5): 425-33.
- 1-Octanal (CCCCCCCC=O) + NAD+ + H2O => Octanoate (CCCCCCCC([O-])=O) + NADH + 2H+; catalysed by aldehyde dehydrogenase (NAD+) (EC 1.2.1.3); reference: Kok M, Oldenhuis R, van der Linden MP, Meulenberg CH, Kingma J, Witholt B. J Biol Chem (1989) 264(10): 5442-51.
- 6-Oxohexanoate ([O-]C(=O)CCCCC=O) + NADP+ + H2O => Adipate ([O-]C(=O)CCCCC([O-])=O) + NADPH + 2H+; catalysed by 6-oxohexanoate dehydrogenase (EC 1.2.1.63); reference: Donoghue NA, Trudgill PW. Eur J Biochem (1975) 60(1): 1-7.
- Perillyl aldehyde (CC(=C)C1CCC(C=O)=CC1) + NAD+ + H2O => Perillic acid (CC(=C)C1CCC(=CC1)C([O-])=O) + NADH + H+; catalysed by aldehyde dehydrogenase (NAD+) (EC 1.2.1.3); reference: Dhavalikar RS, Rangachari PN, Bhattacharyya PK. Indian J Biochem (1966) 3(3): 158-64.
- 3-Phenoxybenzaldehyde (O=Cc1cccc(Oc2ccccc2)c1) + OH- => 3-Phenoxybenzoate ([O-]C(=O)c1cccc(Oc2ccccc2)c1) + 2H+ + 2e-; catalysed by 3-phenoxybenzaldehyde dehydrogenase (EC 1.2.1.-); reference: Maloney SE, Maule A, Smith AR. Appl Environ Microbiol (1988) 54(11): 2874-6.
- Phenylacetaldehyde (O=CCc1ccccc1) + NAD+ + OH- => Phenylacetate + NADH + H+; catalysed by phenylacetaldehyde dehydrogenase (EC 1.2.1.39); reference: Cox HH, Faber BW, Van Heiningen WN, Radhoe H, Doddema HJ, Harder W. Appl Environ Microbiol (1996) 62(4): 1471-4.
- Pivalate (CC(C)(C)C([O-])=O) + 2H2O => Dimethylmalonate (CC(C)(C([O-])=O)C([O-])=O) + 7H+ + 6e-; catalysed by no enzyme named; rule bt0332: aliphatic Methyl [H0] to primary Alcohol; rule bt0001: primary Alcohol to Aldehyde; reference: Probian C, Wulfing A, Harder J. Appl Environ Microbiol (2003) 69(3): 1866-70.
- Pyridoxal (Cc1ncc(CO)c(C=O)c1O) + H2O + O2 => 4-Pyridoxate (Cc1ncc(CO)c(C([O-])=O)c1O) + H2O2; catalysed by pyridoxal oxidase (EC 1.2.3.8); reference: Nelson MJ, Snell EE. J Biol Chem (1986) 261(32): 15115-20.
- Salicylaldehyde (Oc1ccccc1C=O) + NAD+ + OH- => Salicylate (Oc1ccccc1C([O-])=O) + NADH + H+; catalysed by salicylaldehyde dehydrogenase (EC 1.2.1.65); reference: Eaton RW, Chapman PJ. J Bacteriol (1992) 174(23): 7542-54.
- Succinic semialdehyde ([O-]C(=O)CCC=O) + NADP+ + OH- => Succinate ([O-]C(=O)CCC([O-])=O) + NADPH + H+; catalysed by succinic semialdehyde dehydrogenase (EC 1.2.1.16); reference: Sparnins VL, Chapman PJ. J Bacteriol (1976) 127(1): 362-6.
- 4-Sulfobenzaldehyde ([O-]S(=O)(=O)c1ccc(C=O)cc1) + NAD+ + H2O => 4-Sulfobenzoate ([O-]C(=O)c1ccc(cc1)S([O-])(=O)=O) + NADH + 2H+; catalysed by toluenesulfonate aldehyde dehydrogenase (EC 1.2.1.62); reference: Junker F, Saller E, Schlafli Oppenberg HR, Kroneck PM, Leisinger T, Cook AM. Microbiology (1996) 142 ( Pt 9): 2419-27.
- p-Tolualdehyde (Cc1ccc(C=O)cc1) + NADP+ + H2O => p-Toluate (Cc1ccc(cc1)C([O-])=O) + NADPH + H+; catalysed by benzaldehyde dehydrogenase (EC 1.2.1.7); reference: Shaw JP, Harayama S. Eur J Biochem (1990) 191(3): 705-14.
- Trichloroethanol (OCC(Cl)(Cl)Cl) + H2O => Trichloroacetate + 2H+ + 2e- + 3H+ + 2e-; catalysed by no enzyme named; via [2,2,2-trichloroethanal]; rule bt0001: primary Alcohol to Aldehyde; reference: Newman LM, Wackett LP. Appl Environ Microbiol (1991) 57(8): 2399-402.
- 2,4,4-Trimethylpentanal (CC(CC(C)(C)C)C=O) + H2O => 2,4,4-Trimethylpentanoate (CC(CC(C)(C)C)C([O-])=O) + 3H+ + 2e-; catalysed by 2,4,4-trimethylpentanal dehydrogenase (EC 1.2.-.-); reference: Solano-Serena F, Marchal R, Heiss S, Vandecasteele JP. J Appl Microbiol (2004) 97(3): 629-39.
- Vanillin (COc1cc(C=O)ccc1O) + NAD+ + H2O => Vanillate (COc1cc(ccc1O)C([O-])=O) + NADH + 2H+; catalysed by vanillin dehydrogenase (EC 1.2.1.67); reference: Pometto AL 3rd, Crawford DL. Appl Environ Microbiol (1983) 45(5): 1582-5.
Enzymes whose known reactions match this rule in silico (enviLink):  (EC 1.1.-.-); histidinol dehydrogenase (EC 1.1.1.23); 2-hydroxy-4-carboxymuconate semialdehyde hemiacetal dehydrogenase (EC 1.1.1.312); choline oxidase (EC 1.1.3.17); thiamine oxidase (EC 1.1.3.23); nucleoside oxidase (H2O2-forming) (EC 1.1.3.39); 4beta-methylsterol monooxygenase (EC 1.14.13.246);  (EC 1.2.-.-);  (EC 1.2.1.-); acetaldehyde dehydrogenase (acetylating) (EC 1.2.1.10); isopyridoxal dehydrogenase (5-pyridoxate-forming) (EC 1.2.1.102); malonate-semialdehyde dehydrogenase (EC 1.2.1.15); succinate-semialdehyde dehydrogenase [NAD(P)+] (EC 1.2.1.16); glyoxylate dehydrogenase (acylating) (EC 1.2.1.17); aminobutyraldehyde dehydrogenase (EC 1.2.1.19); glutarate-semialdehyde dehydrogenase (EC 1.2.1.20); glycolaldehyde dehydrogenase (EC 1.2.1.21); lactaldehyde dehydrogenase (EC 1.2.1.22); 2-oxoaldehyde dehydrogenase (NAD+) (EC 1.2.1.23); succinate-semialdehyde dehydrogenase (NAD+) (EC 1.2.1.24); 2,5-dioxovalerate dehydrogenase (EC 1.2.1.26); benzaldehyde dehydrogenase (NAD+) (EC 1.2.1.28); aryl-aldehyde dehydrogenase (EC 1.2.1.29); aldehyde dehydrogenase (NAD+) (EC 1.2.1.3); L-aminoadipate-semialdehyde dehydrogenase (EC 1.2.1.31); aminomuconate-semialdehyde dehydrogenase (EC 1.2.1.32); (R)-dehydropantoate dehydrogenase (EC 1.2.1.33); retinal dehydrogenase (EC 1.2.1.36); phenylacetaldehyde dehydrogenase (EC 1.2.1.39); aldehyde dehydrogenase (NADP+) (EC 1.2.1.4); hexadecanal dehydrogenase (acylating) (EC 1.2.1.42); cinnamoyl-CoA reductase (EC 1.2.1.44); 4-trimethylammoniobutyraldehyde dehydrogenase (EC 1.2.1.47); long-chain-aldehyde dehydrogenase (EC 1.2.1.48); aldehyde dehydrogenase [NAD(P)+] (EC 1.2.1.5); 4-hydroxyphenylacetaldehyde dehydrogenase (EC 1.2.1.53); gamma-guanidinobutyraldehyde dehydrogenase (EC 1.2.1.54); butanal dehydrogenase (EC 1.2.1.57); 5-carboxymethyl-2-hydroxymuconate semialdehyde dehydrogenase (EC 1.2.1.60); 4-hydroxymuconic semialdehyde dehydrogenase (EC 1.2.1.61); 4-formylbenzenesulfonate dehydrogenase (EC 1.2.1.62); 6-oxohexanoate dehydrogenase (EC 1.2.1.63); 4-hydroxybenzaldehyde dehydrogenase (NAD+) (EC 1.2.1.64); salicylaldehyde dehydrogenase (EC 1.2.1.65); vanillin dehydrogenase (EC 1.2.1.67); coniferyl-aldehyde dehydrogenase (EC 1.2.1.68); fluoroacetaldehyde dehydrogenase (EC 1.2.1.69); benzaldehyde dehydrogenase (NADP+) (EC 1.2.1.7); succinylglutamate-semialdehyde dehydrogenase (EC 1.2.1.71); sulfoacetaldehyde dehydrogenase (EC 1.2.1.73); abieta-7,13-dien-18-al dehydrogenase (EC 1.2.1.74); malonyl-CoA reductase (malonate semialdehyde-forming) (EC 1.2.1.75); 3,4-dehydroadipyl-CoA semialdehyde dehydrogenase (NADP+) (EC 1.2.1.77); 2-formylbenzoate dehydrogenase (EC 1.2.1.78); succinate-semialdehyde dehydrogenase (NADP+) (EC 1.2.1.79); betaine-aldehyde dehydrogenase (EC 1.2.1.8); sulfoacetaldehyde dehydrogenase (acylating) (EC 1.2.1.81); beta-apo-4'-carotenal oxygenase (EC 1.2.1.82); 3-succinoylsemialdehyde-pyridine dehydrogenase (EC 1.2.1.83); 2-hydroxymuconate-6-semialdehyde dehydrogenase (EC 1.2.1.85); geranial dehydrogenase (EC 1.2.1.86); propanal dehydrogenase (CoA-propanoylating) (EC 1.2.1.87); L-glutamate gamma-semialdehyde dehydrogenase (EC 1.2.1.88); D-glyceraldehyde dehydrogenase (NADP+) (EC 1.2.1.89); glyceraldehyde-3-phosphate dehydrogenase (NADP+) (EC 1.2.1.9); glyceraldehyde-3-phosphate dehydrogenase [NAD(P)+] (EC 1.2.1.90); 3-oxo-5,6-dehydrosuberyl-CoA semialdehyde dehydrogenase (EC 1.2.1.91); 4-hydroxybenzaldehyde dehydrogenase (NADP+) (EC 1.2.1.96); 3-sulfolactaldehyde dehydrogenase (EC 1.2.1.97); 2-hydroxy-2-methylpropanal dehydrogenase (EC 1.2.1.98); 4-(gamma-glutamylamino)butanal dehydrogenase (EC 1.2.1.99);  (EC 1.2.3.-); aldehyde oxidase (EC 1.2.3.1); abscisic-aldehyde oxidase (EC 1.2.3.14); (methyl)glyoxal oxidase (EC 1.2.3.15); glyoxylate oxidase (EC 1.2.3.5); indole-3-acetaldehyde oxidase (EC 1.2.3.7); pyridoxal oxidase (EC 1.2.3.8); aryl-aldehyde oxidase (EC 1.2.3.9).